Automatic matches of the figure's words to Homo sapiens gene names (unchecked): GCH1, AR, PAH, TH

Caption: Metabolic pathway of monoamine neurotransmitter synthesis and degradation. BH4 is an obligate co-factor for PAH, TPH and TH. The enzyme defects causing neurotransmitter disorders are depicted by solid bar. BH4, tetrahydrobiopterin; GTP, guanosine triphosphate; GCH1, guanosine triphosphate cyclohydrolase 1; PTPS, 6-pyruvoyl-tetrahydropterin synthase; 6-PTP, 6-pyruvoyl-tetrahydropterin; AR, aldose reductase; SP, sepiapterin; SR, sepiapterin reductase; PCD, pterin-4-alpha-carbinolamine dehydratase; qBH2, q-dihydrobiopterin; DHPR, dihydropteridine reductase; PAH, phenylalanine hydroxylase; TPH, tryptophan hydroxylase; 5-HTP, 5-hydroxytrytophan; AADC, aromatic L-amino acid decarboxylase; 5-HIAA, 5-hydroxyindoleacetic acid; TH, tyrosine hydroxylase; 3-OMD, 3-O-methyldopa; VLA, vanillactic acid; HVA, homovanillic acid; MHPG, 3-methoxy-4-hydroxyphenylglycol; VMA, vanilmandelic acid.
Paper: Genetics of monoamine neurotransmitter disorders. Wai-Kwan Siu. Transl Pediatr. 2015 Apr;4(2):175-180. PMC4729089, F1
Pathway figure: Metabolic pathway of monoamine neurotransmitter synthesis and degradation
